Patz1: innate immunity interactions
Curated in InnateDB. Organism: Mus musculus.

- Zfp322a interacts with Patz1 (physical association; Patz1 dna). chromatin immunoprecipitation array, embryonic stem cell line, PMID 24550733